S-sulfanyl-L-cysteinyl-[SoxY protein] (cpd42746) in ModelSEED biochemistry

Formed in:
- H2O + S-sulfosulfanyl-L-cysteinyl-[SoxY protein] <=> Sulfate + H+ + S-sulfanyl-L-cysteinyl-[SoxY protein] (rxn52586)
Consumed in:
- H2S2O3 + 2 Fe(III)-[cytochrome c] + S-sulfanyl-L-cysteinyl-[SoxY protein] <=> 2 H+ + 2 Fe(II)-[cytochrome c] + S-(2-sulfodisulfanyl)-L-cysteinyl-[SoxY protein] (rxn53102)